# PCBP2
Organism: Homo sapiens

Complexes listed under this subunit:
1. PCBP2 x4 [PDB; PDB:2py9, PDB:2pqu, PDB:2axy]